# Busulfan (JP19/USP/INN)
KEGG drug D00248
Also called: Myleran (TN)

## Properties
* Formula: C6H14O6S2
* Exact mass: 246.0232
* Mol weight: 246.31

## Efficacy
* Antineoplastic, Alkylating agent, Immunosuppressant

## Diseases
* Chronic myelogenous (myeloid, myelocytic, granulocytic) leukemia

## Targets
* DNA

## Class
* Antineoplastic
* DG01677  Alkylating agent
* DG01721  Methanesulfonate derivative

## Classification
* Anatomical Therapeutic Chemical (ATC) classification > L ANTINEOPLASTIC AND IMMUNOMODULATING AGENTS > L01 ANTINEOPLASTIC AGENTS > L01A ALKYLATING AGENTS > L01AB Alkyl sulfonates > L01AB01 Busulfan
* USP drug classification > Antineoplastics > Alkylating Agents > Alkylating Agents, Other > Busulfan
* Therapeutic category of drugs in Japan > 4  Agents affecting cellular function > 42  Antineoplastics > 421  Alkylating agents > 4213  Sulfonate esters
* Drug groups > Antineoplastic > DG01677  Alkylating agent > DG01721  Methanesulfonate derivative
* Drugs listed in the Japanese Pharmacopoeia > Chemicals
* New drug approvals in Europe [br08329.html] > European public assessment reports (EPAR) authorised medicine

## Comment
* Busulfan is clearly less effective in patients with chronic myelogenous leukemia who lack the Philadelphia (Ph1) chromosome.
* Same as: C06862
* Therapeutic category: 4213
* ATC code: L01AB01
* Product: D00248<JP/US>

## Cross-references
* CAS: 55-98-1
* PubChem: 7847314
* ChEBI: 28901
* LigandBox: D00248
* J-GLOBAL: J2.316G
